AHR: pathway-derived functional interactions
Reactome functional interaction network. Organism: Homo sapiens.

- AHR acts on [activation] ALDH3A1, CYP1A1, CYP1B1.
- AHR acts on and is inhibited (-) by [activation, inhibition] AHRR.
- AHR is acted on by [expression control] EP300, SMAD1.
- AHR is functionally linked, without direction, to [same complex, shared input] AIP.
- AHR is functionally linked, without direction, to [same complex] HSP90AB1, PTGES3.
- AHR is functionally linked, without direction, to [same reaction] CARM1, CHD9, CREBBP, HELZ2, MED1, NCOA1, NCOA2, NCOA6, PPARA, RXRA, SMARCD3, TBL1X, TBL1XR1, TGS1.
- AHR is inhibited by (-) [inhibition, same complex, shared input] ARNT, ARNT2.